Drug group: Penicillin
KEGG drug group DG01480
Also called: Penam

[Class]
Antibacterial
DG01710  beta-Lactam antibiotic
DG01713  Penicillin skeleton group

[Members]
Ampicillin
D00204  Ampicillin (USP/INN); Anhydrous ampicillin (JP19)
D01251  Ampicillin hydrate (JP19)  <JP/US>
D02119  Ampicillin sodium (JP19/USP)  <JP/US>
D07570  Ampicillin benzathine
Pivampicillin
D08396  Pivampicillin (INN)
D02508  Pivampicillin hydrochloride (USAN)
D05520  Pivampicillin pamoate (USAN)
D05521  Pivampicillin probenate (USAN)
Carbenicillin
D07614  Carbenicillin (INN)
D02190  Carbenicillin disodium (USP); Carbenicillin sodium (JAN)
D03387  Carbenicillin potassium (USAN)
Amoxicillin
D07452  Amoxicillin (INN)
D00229  Amoxicillin (USP); Amoxicillin hydrate (JP19); Amoxicilline (INN)  <JP/US>
D02925  Amoxicillin sodium (USAN)
Carindacillin
D07621  Carindacillin (INN)
D01283  Carbenicillin indanyl sodium (USP); Carindacillin sodium (JAN)
Bacampicillin
D07487  Bacampicillin (INN)
D00927  Bacampicillin hydrochloride (JP19/USAN)  <JP>
D04020  Epicillin (USAN/INN)
Pivmecillinam
D02889  Pivmecillinam (INN)
D01499  Pivmecillinam hydrochloride (JP19)  <US>
Azlocillin
D02339  Azlocillin (USAN/INN)
D03039  Azlocillin sodium
Mezlocillin
D05021  Mezlocillin (USAN/INN)
D02221  Mezlocillin sodium (JAN)
D05022  Mezlocillin sodium (USP)
D02888  Amdinocillin (USAN); Mecillinam (INN)
Piperacillin
D08380  Piperacillin (INN)
D00466  Piperacillin sodium (JP19/USP)  <JP>
D02251  Piperacillin (USP); Piperacillin hydrate (JP19)
Ticarcillin
D08593  Ticarcillin (INN)
D02241  Ticarcillin disodium (USP); Ticarcillin sodium (JAN)
D06137  Ticarcillin cresyl sodium (USAN)
D06138  Ticarcillin monosodium (USP)
Metampicillin
D07234  Metampicillin (INN)
D08191  Metampicillin sodium
Talampicillin
D08557  Talampicillin (INN)
D02201  Talampicillin hydrochloride (JP19/USAN)
Sulbenicillin
D08534  Sulbenicillin (INN)
D01489  Sulbenicillin sodium (JP19)
Temocillin
D06064  Temocillin (USAN)
D08567  Temocillin disodium salt
Hetacillin
D01074  Hetacillin (USAN/INN)
D02203  Hetacillin potassium (JAN/USAN)
Aspoxicillin
D07469  Aspoxicillin (JAN/INN)
D02504  Aspoxicillin hydrate (JP19)
Benzylpenicillin
D02336  Benzylpenicillin (INN)
D01053  Penicillin G potassium (USP); Benzylpenicillin potassium (JP19)  <JP/US>
D02157  Penicillin G benzathine (USP); Benzylpenicillin benzathine hydrate (JP19)  <JP/US>
D02461  Penicillin G procaine (USP)
D05408  Penicillin G sodium (USP)  <US>
D07712  Clemizole penicillin (INN)
Phenoxymethylpenicillin
D05411  Penicillin V (USP); Phenoxymethylpenicillin (INN)
D00497  Penicillin V potassium (USP); Phenoxymethylpenicillin potassium (JAN)  <US>
D02405  Penicillin V benzathine (USP)
D02506  Phenoxymethylpenicillin benzathine (JAN)
D05413  Penicillin V hydrabamine (USP)
D08360  Phenoxymethylpenicillin calcium
Propicillin
D08438  Propicillin (BAN)
D01649  Propicillin potassium (JAN)
Azidocillin
D07235  Azidocillin (INN)
D07484  Azidocillin sodium salt
Pheneticillin
D08350  Pheneticillin (INN)
D01178  Phenethicillin potassium (JP19)
D05406  Penamecillin (USAN/INN)
Clometocillin
D07236  Clometocillin (INN)
D07735  Clometocillin potassium
Dicloxacillin
D02348  Dicloxacillin (USAN/INN)
D02137  Dicloxacillin sodium (USP); Dicloxacillin sodium hydrate (JP19)  <US>
Cloxacillin
D07733  Cloxacillin (INN)
D02231  Cloxacillin sodium (USP); Cloxacillin sodium hydrate (JP19)
D03571  Cloxacillin benzathine (USP)
D02196  Methicillin sodium (USAN); Meticillin sodium (JAN)
Oxacillin
D08307  Oxacillin (INN)
D00929  Oxacillin sodium (JAN/USP)  <US>
Flucloxacillin
D04196  Floxacillin (USAN); Flucloxacillin (INN)
D01249  Flucloxacillin sodium (JAN)
D07965  Flucloxacillin sodium salt
D08017  Flucloxacillin magnesium
Nafcillin
D08242  Nafcillin (INN)
D00928  Nafcillin sodium (USP)  <US>
Sulbactam
D08533  Sulbactam (INN)
D02223  Sulbactam sodium (JP19/USP)
D03705  Sulbactam benzathine (USAN)
D03706  Sulbactam pivoxil (USAN)
Tazobactam
D00660  Tazobactam (JP19/USP/INN)
D03707  Tazobactam sodium (JAN/USAN)
Sultamicillin
D05972  Sultamicillin (USAN/INN)
D01668  Sultamicillin tosilate hydrate (JP19)  <JP>
Carfecillin
C11752  Carfecillin
D02199  Carbenicillin phenyl sodium (USAN); Carfecillin sodium (JAN)
Lenampicillin
D08110  Lenampicillin (INN)
D01696  Lenampicillin hydrochloride (JP19)
D01214  Tobicillin (JAN/INN)
D01334  Cyclacillin (USAN); Ciclacillin (JP19/INN)
D02415  Apalcillin sodium (USAN)
D04270  Fumoxicillin (USAN/INN)
D04719  Levopropylcillin potassium (USAN)
D05494  Pirbenicillin sodium (USAN)
D05496  Piridicillin sodium (USAN)
D05805  Sarmoxicillin (USAN/INN)
D05806  Sarpicillin (USAN)
D05974  Suncillin sodium (USAN)
D06113  Thiphencillin potassium (USAN)
D08329  Penethamate hydriodide (BAN)
